Pathway: Yersinia infection - Homo sapiens (human)
KEGG pathway hsa05135
Organism: Homo sapiens (human) (Eukaryotes > Animals > Mammals > Primates)
Class: Human Diseases > Infectious disease: bacterial

Pathogenic Yersinia injects virulent Yersinia outer proteins (Yops) into the host cell through a type three secretion system (T3SS) to express its pathogenicity. Through inactivation of small GTPases by YopT protease, YopE GTPase-activating protein, and YpkA/YopO sequestration of GDP-bound small GTPases, Yersinia prevents its uptake by phagocytic cells and disrupts the actin cytoskeleton. YopH phosphatase shuts down phagocytosis by dephosphorylating key host proteins as well as suppresses T cell activation. Yersinia induces macrophage pyroptosis via YopB/YopD activation of canonical and noncanonical inflammasomes and YopT/YopE-mediated activation of pyrin. These effects are counteracted by YopK and YopM. YopP/J is a member of an ubiquitin-like protein cysteine protease family and simultaneously targets signaling components of the MAPK and NF-kappaB signaling pathways following activation of Toll-like receptor4 to inhibit production of proinflammatory cytokines.

[Interactions and regulation]
* ARF6 activates PIP5K1C/PIP5K1A/PIP5K1B.
* PIP5K1C/PIP5K1A/PIP5K1B activates 1-Phosphatidyl-D-myo-inositol 4,5-bisphosphate.
* IGH activates FCGR2A.
* FCGR2A indirectly activates RAC1/RAC2/RAC3.
* RAC1/RAC2/RAC3 activates PIP5K1C/PIP5K1A/PIP5K1B, WASL and BAIAP2.
* WASL activates ARPC5 group (ARPC5, ARPC4, ARPC3, ARPC1B, ACTR3, ACTR2, ARPC2, ARPC1A, ACTR3B, ACTR3C, ARPC5L).
* ARPC5 group activates ACTB/ACTG1.
* BAIAP2 activates WASF2.
* WASF2 activates ARPC5 group.
* WIPF2/WIPF3/WIPF1 activates WASL.
* FN1 activates the complex of ITGB1 + ITGA4/ITGA5.
* The complex of ITGB1 + ITGA4/ITGA5 activates SRC and PTK2B/PTK2.
* The complex of ITGB1 + ITGA4/ITGA5 binds FYB1 and SKAP2.
* The complex of ITGB1 + ITGA4/ITGA5 indirectly activates RHOG.
* SRC activates the complex of BCAR1 + CRK/CRKL, GIT2, ARHGEF7 and PXN by phosphorylation.
* The complex of BCAR1 + CRK/CRKL activates the complex of DOCK1 + ELMO2/ELMO1.
* The complex of DOCK1 + ELMO2/ELMO1 activates RAC1/RAC2/RAC3.
* PXN activates ARHGEF7, GIT2 and the complex of BCAR1 + CRK/CRKL.
* GIT2 activates CDC42.
* CDC42 activates WAS.
* WAS activates ARPC5 group.
* ARHGEF7 activates CDC42.
* RHOG activates the complex of DOCK1 + ELMO2/ELMO1.
* PTK2B/PTK2 activates PXN, the complex of BCAR1 + CRK/CRKL and ARHGEF12/ARHGEF28/ARHGEF1 by phosphorylation.
* ARHGEF12/ARHGEF28/ARHGEF1 activates RHOA.
* RHOA activates ROCK1/ROCK2.
* GNAQ activates ARHGEF12/ARHGEF28/ARHGEF1.
* RAC1 activates LIMK1.
* LIMK1 indirectly activates CASP1.
* RHOA activates PKN1/PKN2.
* PKN1/PKN2 inhibits MEFV by phosphorylation.
* MEFV activates the complex of PYCARD + CASP1.
* The complex of PYCARD + CASP1 activates IL18 and IL1B.
* RPS6KA6 group (RPS6KA6, RPS6KA1, RPS6KA2, RPS6KA3) inhibits MEFV by phosphorylation.
* The complex of IKBKB + CHUK + IKBKG phosphorylates NFKBIA.
* NFKBIA activates NFKB1/RELA by dissociation.
* NFKB1/RELA induces expression of TNF, IL6, IL1B and CXCL8.
* NLRP3 activates the complex of PYCARD + CASP1.
* NLRC4 activates the complex of PYCARD + CASP1.
* Lipopolysaccharide activates TLR4.
* TLR4 activates MYD88, TICAM1 and PIK3CA group (PIK3CA, PIK3CB, PIK3CD, PIK3R1, PIK3R2, PIK3R3).
* MYD88 activates the complex of IRAK1 + IRAK4.
* The complex of IRAK1 + IRAK4 activates TRAF2/TRAF6.
* TRAF2/TRAF6 activates the complex of MAP3K7 + TAB1 + TAB2.
* The complex of MAP3K7 + TAB1 + TAB2 activates IKBKB, MAP2K3/MAP2K6 and MAP2K7/MAP2K4 by phosphorylation.
* The complex of MAP3K7 + TAB1 + TAB2 indirectly activates MAP2K1/MAP2K2.
* MAP2K1/MAP2K2 activates MAPK1/MAPK3 by phosphorylation.
* MAPK1/MAPK3 activates FOS/JUN by phosphorylation.
* FOS/JUN induces expression of TNF, IL6, IL1B, CXCL8 and IFNB1.
* MAP2K7/MAP2K4 activates MAPK8/MAPK9/MAPK10 by phosphorylation.
* MAPK8/MAPK9/MAPK10 activates FOS/JUN by phosphorylation.
* MAP2K3/MAP2K6 activates MAPK14 group (MAPK14, MAPK11, MAPK13, MAPK12) by phosphorylation.
* MAPK14 group activates FOS/JUN by phosphorylation.
* PIK3CA group activates Phosphatidylinositol-3,4,5-trisphosphate.
* Phosphatidylinositol-3,4,5-trisphosphate activates AKT3/AKT1/AKT2.
* AKT3/AKT1/AKT2 inhibits GSK3B by phosphorylation.
* AKT3/AKT1/AKT2 indirectly induces expression of CCL2.
* TICAM1 indirectly activates TBK1, MAP2K7/MAP2K4, MAP2K3/MAP2K6 and MAP2K1/MAP2K2.
* TBK1 indirectly activates IRF3.
* IRF3 induces expression of IFNB1.
* The complex of LCK + CD4 group (CD4, CD8A, CD8B, CD8B2) activates ZAP70 by phosphorylation.
* ZAP70 activates LAT, LCP2 and VAV3/VAV1/VAV2 by phosphorylation.
* VAV3/VAV1/VAV2 indirectly activates NFATC1/NFATC2/NFATC3, FOS/JUN and NFKB1/RELA.
* NFKB1/RELA induces expression of IL2 and IL10.
* FOS/JUN induces expression of IL2 and IL10.
* NFATC1/NFATC2/NFATC3 induces expression of IL2 and IL10.
* LCP2 activates PLCG1.
* LCP2 indirectly activates NFATC1/NFATC2/NFATC3, FOS/JUN and NFKB1/RELA.
* PLCG1 activates D-myo-Inositol 1,4,5-trisphosphate.
* LAT activates PLCG1.
* LAT indirectly activates NFATC1/NFATC2/NFATC3, FOS/JUN and NFKB1/RELA.
* Calcium cation indirectly activates NFATC1/NFATC2/NFATC3, FOS/JUN and NFKB1/RELA.

[Genes]
* AKT3 (10000): AKT serine/threonine kinase 3 [K04456; EC 2.7.11.1]
* ARPC5 (10092): actin related protein 2/3 complex subunit 5 [K05754]
* ARPC4 (10093): actin related protein 2/3 complex subunit 4 [K05755]
* ARPC3 (10094): actin related protein 2/3 complex subunit 3 [K05756]
* ARPC1B (10095): actin related protein 2/3 complex subunit 1B [K05757]
* ACTR3 (10096): actin related protein 3 [K18584]
* ACTR2 (10097): actin related protein 2 [K17260]
* ARPC2 (10109): actin related protein 2/3 complex subunit 2 [K05758]
* WASF2 (10163): WASP family member 2 [K05748]
* IGH (102723407): immunoglobulin heavy variable 4-38-2-like [K06856]
* VAV3 (10451): vav guanine nucleotide exchange factor 3 [K05730]
* TAB1 (10454): TGF-beta activated kinase 1 (MAP3K7) binding protein 1 [K04403]
* BAIAP2 (10458): BAR/IMD domain containing adaptor protein 2 [K05627]
* ARPC1A (10552): actin related protein 2/3 complex subunit 1A [K05757]
* P3R3URF-PIK3R3 (110117499): P3R3URF-PIK3R3 readthrough [K02649]
* NLRP3 (114548): NLR family pyrin domain containing 3 [K12800]
* CHUK (1147): component of inhibitor of nuclear factor kappa B kinase complex [K04467; EC 2.7.11.10]
* CRK (1398): CRK proto-oncogene, adaptor protein [K04438]
* CRKL (1399): CRK like proto-oncogene, adaptor protein [K04438]
* MAPK14 (1432): mitogen-activated protein kinase 14 [K04441; EC 2.7.11.24]
* WIPF2 (147179): WAS/WASL interacting protein family member 2 [K19475]
* TICAM1 (148022): TIR domain containing adaptor molecule 1 [K05842]
* DOCK1 (1793): dedicator of cytokinesis 1 [K13708]
* AKT1 (207): AKT serine/threonine kinase 1 [K04456; EC 2.7.11.1]
* AKT2 (208): AKT serine/threonine kinase 2 [K04456; EC 2.7.11.1]
* PTK2B (2185): protein tyrosine kinase 2 beta [K05871; EC 2.7.10.2]
* FCGR2A (2212): Fc gamma receptor IIa [K06472]
* TAB2 (23118): TGF-beta activated kinase 1 (MAP3K7) binding protein 2 [K04404]
* FN1 (2335): fibronectin 1 [K05717]
* ARHGEF12 (23365): Rho guanine nucleotide exchange factor 12 [K07532]
* PIP5K1C (23396): phosphatidylinositol-4-phosphate 5-kinase type 1 gamma [K00889; EC 2.7.1.68]
* FOS (2353): Fos proto-oncogene, AP-1 transcription factor subunit [K04379]
* FYB1 (2533): FYN binding protein 1 [K17698]
* LAT (27040): linker for activation of T cells [K07362]
* RPS6KA6 (27330): ribosomal protein S6 kinase A6 [K04373; EC 2.7.11.1]
* GNAQ (2776): G protein subunit alpha q [K04634]
* PYCARD (29108): PYD and CARD domain containing [K12799]
* TBK1 (29110): TANK binding kinase 1 [K05410; EC 2.7.11.10]
* GSK3B (2932): glycogen synthase kinase 3 beta [K03083; EC 2.7.11.26]
* IFNB1 (3456): interferon beta 1 [K05415]
* IKBKB (3551): inhibitor of nuclear factor kappa B kinase subunit beta [K07209; EC 2.7.11.10]
* IL1B (3553): interleukin 1 beta [K04519]
* IL2 (3558): interleukin 2 [K05429]
* IL6 (3569): interleukin 6 [K05405]
* CXCL8 (3576): C-X-C motif chemokine ligand 8 [K10030]
* IL10 (3586): interleukin 10 [K05443]
* IL18 (3606): interleukin 18 [K05482]
* IRAK1 (3654): interleukin 1 receptor associated kinase 1 [K04730; EC 2.7.11.1]
* IRF3 (3661): interferon regulatory factor 3 [K05411]
* ITGA4 (3676): integrin subunit alpha 4 [K06483]
* ITGA5 (3678): integrin subunit alpha 5 [K06484]
* ITGB1 (3688): integrin subunit beta 1 [K05719]
* JUN (3725): Jun proto-oncogene, AP-1 transcription factor subunit [K04448]
* ARF6 (382): ARF GTPase 6 [K07941]
* RHOA (387): ras homolog family member A [K04513]
* RHOG (391): ras homolog family member G [K07863]
* LCK (3932): LCK proto-oncogene, Src family tyrosine kinase [K05856; EC 2.7.10.2]
* LCP2 (3937): lymphocyte cytosolic protein 2 [K07361]
* LIMK1 (3984): LIM domain kinase 1 [K05743; EC 2.7.11.1]
* MEFV (4210): MEFV innate immunity regulator, pyrin [K12803]
* MYD88 (4615): MYD88 innate immune signal transduction adaptor [K04729]
* NFATC1 (4772): nuclear factor of activated T cells 1 [K04446]
* NFATC2 (4773): nuclear factor of activated T cells 2 [K04446, K17332]
* NFATC3 (4775): nuclear factor of activated T cells 3 [K04446, K17333]
* NFKB1 (4790): nuclear factor kappa B subunit 1 [K02580]
* NFKBIA (4792): NFKB inhibitor alpha [K04734]
* IRAK4 (51135): interleukin 1 receptor associated kinase 4 [K04733; EC 2.7.11.1]
* PIK3CA (5290): phosphatidylinositol-4,5-bisphosphate 3-kinase catalytic subunit alpha [K00922; EC 2.7.1.153]
* PIK3CB (5291): phosphatidylinositol-4,5-bisphosphate 3-kinase catalytic subunit beta [K00922; EC 2.7.1.153]
* PIK3CD (5293): phosphatidylinositol-4,5-bisphosphate 3-kinase catalytic subunit delta [K00922; EC 2.7.1.153]
* PIK3R1 (5295): phosphoinositide-3-kinase regulatory subunit 1 [K02649]
* PIK3R2 (5296): phosphoinositide-3-kinase regulatory subunit 2 [K02649]
* PLCG1 (5335): phospholipase C gamma 1 [K01116; EC 3.1.4.11]
* PKN1 (5585): protein kinase N1 [K06071; EC 2.7.11.13]
* PKN2 (5586): protein kinase N2 [K06071, K23691; EC 2.7.11.13, 2.7.11.13]
* MAPK1 (5594): mitogen-activated protein kinase 1 [K04371; EC 2.7.11.24]
* MAPK3 (5595): mitogen-activated protein kinase 3 [K04371; EC 2.7.11.24]
* MAPK8 (5599): mitogen-activated protein kinase 8 [K04440; EC 2.7.11.24]
* MAPK11 (5600): mitogen-activated protein kinase 11 [K04441; EC 2.7.11.24]
* MAPK9 (5601): mitogen-activated protein kinase 9 [K04440; EC 2.7.11.24]
* MAPK10 (5602): mitogen-activated protein kinase 10 [K04440; EC 2.7.11.24]
* MAPK13 (5603): mitogen-activated protein kinase 13 [K04441; EC 2.7.11.24]
* MAP2K1 (5604): mitogen-activated protein kinase kinase 1 [K04368; EC 2.7.12.2]
* MAP2K2 (5605): mitogen-activated protein kinase kinase 2 [K04369; EC 2.7.12.2]
* MAP2K3 (5606): mitogen-activated protein kinase kinase 3 [K04432; EC 2.7.12.2]
* MAP2K6 (5608): mitogen-activated protein kinase kinase 6 [K04433; EC 2.7.12.2]
* MAP2K7 (5609): mitogen-activated protein kinase kinase 7 [K04431; EC 2.7.12.2]
* ACTR3B (57180): actin related protein 3B [K18584]
* PTK2 (5747): protein tyrosine kinase 2 [K05725; EC 2.7.10.2]
* PXN (5829): paxillin [K05760]
* NLRC4 (58484): NLR family CARD domain containing 4 [K12805]
* RAC1 (5879): Rac family small GTPase 1 [K04392]
* RAC2 (5880): Rac family small GTPase 2 [K07860]
* RAC3 (5881): Rac family small GTPase 3 [K07861]
* RELA (5970): RELA proto-oncogene, NF-kB subunit [K04735]
* ACTB (60): actin beta [K05692]
* ROCK1 (6093): Rho associated coiled-coil containing protein kinase 1 [K04514; EC 2.7.11.39]
* RPS6KA1 (6195): ribosomal protein S6 kinase A1 [K04373; EC 2.7.11.1]
* RPS6KA2 (6196): ribosomal protein S6 kinase A2 [K04373; EC 2.7.11.1]
* RPS6KA3 (6197): ribosomal protein S6 kinase A3 [K04373; EC 2.7.11.1]
* MAPK12 (6300): mitogen-activated protein kinase 12 [K04441; EC 2.7.11.24]
* CCL2 (6347): C-C motif chemokine ligand 2 [K14624]
* ELMO2 (63916): engulfment and cell motility 2 [K18985]
* MAP2K4 (6416): mitogen-activated protein kinase kinase 4 [K04430; EC 2.7.12.2]
* ARHGEF28 (64283): Rho guanine nucleotide exchange factor 28 [K21072]
* WIPF3 (644150): WAS/WASL interacting protein family member 3 [K19475]
* ACTR3C (653857): actin related protein 3C [K18584]
* SRC (6714): SRC proto-oncogene, non-receptor tyrosine kinase [K05704; EC 2.7.10.2]
* MAP3K7 (6885): mitogen-activated protein kinase kinase kinase 7 [K04427; EC 2.7.11.25]
* TLR4 (7099): toll like receptor 4 [K10160]
* ACTG1 (71): actin gamma 1 [K05692]
* TNF (7124): tumor necrosis factor [K03156]
* TRAF2 (7186): TNF receptor associated factor 2 [K03173; EC 2.3.2.27]
* TRAF6 (7189): TNF receptor associated factor 6 [K03175; EC 2.3.2.27]
* VAV1 (7409): vav guanine nucleotide exchange factor 1 [K05730]
* VAV2 (7410): vav guanine nucleotide exchange factor 2 [K05730]
* WAS (7454): WASP actin nucleation promoting factor [K05747]
* WIPF1 (7456): WAS/WASL interacting protein family member 1 [K19475]
* ZAP70 (7535): zeta chain of T cell receptor associated protein kinase 70 [K07360; EC 2.7.10.2]
* ARPC5L (81873): actin related protein 2/3 complex subunit 5 like [K05754]
* CASP1 (834): caspase 1 [K01370; EC 3.4.22.36]
* PIP5K1A (8394): phosphatidylinositol-4-phosphate 5-kinase type 1 alpha [K00889; EC 2.7.1.68]
* PIP5K1B (8395): phosphatidylinositol-4-phosphate 5-kinase type 1 beta [K00889; EC 2.7.1.68]
* PIK3R3 (8503): phosphoinositide-3-kinase regulatory subunit 3 [K02649]
* IKBKG (8517): inhibitor of nuclear factor kappa B kinase regulatory subunit gamma [K07210]
* ARHGEF7 (8874): Rho guanine nucleotide exchange factor 7 [K13710]
* SKAP2 (8935): src kinase associated phosphoprotein 2 [K23471]
* WASL (8976): WASP like actin nucleation promoting factor [K05747, K23612]
* ARHGEF1 (9138): Rho guanine nucleotide exchange factor 1 [K12330]
* CD4 (920): CD4 molecule [K06454]
* CD8A (925): CD8 subunit alpha [K06458]
* CD8B (926): CD8 subunit beta [K06459]
* CD8B2 (927): CD8B family member 2 [K06459]
* ROCK2 (9475): Rho associated coiled-coil containing protein kinase 2 [K04514, K17388; EC 2.7.11.39, 2.7.11.39]
* BCAR1 (9564): BCAR1 scaffold protein, Cas family member [K05726]
* GIT2 (9815): GIT ArfGAP 2 [K12487]
* ELMO1 (9844): engulfment and cell motility 1 [K12366]
* CDC42 (998): cell division cycle 42 [K04393]

[Compounds on the reference map, across all species]
Calcium cation; Lipopolysaccharide; D-myo-Inositol 1,4,5-trisphosphate; 1-Phosphatidyl-D-myo-inositol 4,5-bisphosphate; Phosphatidylinositol-3,4,5-trisphosphate

[Network elements]
* Yersinia YopP/J to TLR2/4-NFKB signaling pathway (N00859): YopP/J -| (TRAF6+TRAF2+TAK1+TAB2)
* Yersinia YopP/J to TLR2/4-MAPK signaling pathway (N00862): YopP/J -| (MEK,MKK3/6,MKK4/7)
* Yersinia YopM to NLRP3 Inflammasome signaling pathway (N00863): YopM -| CASP1
* Yersinia YopK to NLRP3 Inflammasome signaling pathway (N00864): YopK -| (NLRP3+PYCARD)
* Yersinia YopK to NLRC4 Inflammasome signaling pathway (N00865): YopK -| (NLRC4+PYCARD)
* Yersinia YopM to Pyrin Inflammasome signaling pathway (N00866): YopM -> (PKN1,PKN2) -| (MEFV+PYCARD)
* Yersinia YopT to ITGA/B-RhoGEF-RhoA signaling pathway (N01098): YopT -| RHOA
* Yersinia YopE to RhoA signaling pathway (N01099): YopE -| RHOA
* Yersinia YopE to ITGA/B-RHOG-RAC signaling pathway (N01100): YopE -| RHOG
* Yersinia YopT to ITGA/B-RHOG-RAC signaling pathway (N01101): YopT -| RHOG
* Yersinia YopE to ITGA/B-RHOG-RAC signaling pathway (N01102): YopE -| RAC1
* Yersinia YpkA to IGG-FCGR-RAC signaling pathway (N01103): YpkA -| RAC
* Yersinia YpkA to LPA-GNAQ-RhoA signaling pathway (N01105): YpkA -| GNAQ
* Yersinia YopH to TCR-NFAT signaling pathway (N01107): YopH -| LCK
* Yersinia YopH to TCR-NFAT signaling pathway (N01108): YopH -| (SLP76,LAT,VAV)
* Yersinia YopH to ITGA/B-FAK-RAC signaling pathway (N01109): YopH -| PXN
* Yersinia YopH to ITGA/B-FAK-RAC signaling pathway (N01110): YopH -| BCAR1
* Yersinia YopH to ITGA/B-FAK-RAC signaling pathway (N01111): YopH -| PTK2

[Diseases]
* Yersiniosis (H00298)

[Related pathways]
* Focal adhesion; Toll-like receptor signaling pathway; NOD-like receptor signaling pathway; T cell receptor signaling pathway; Fc gamma R-mediated phagocytosis; Regulation of actin cytoskeleton

[References]
* Pha K and Navarro L. Yersinia type III effectors perturb host innate immune responses. World J Biol Chem 7:1-13 (2016) doi:10.4331/wjbc.v7.i1.1
* Pinaud L et al. Host Cell Targeting by Enteropathogenic Bacteria T3SS Effectors. Trends Microbiol 26:266-283 (2018) doi:10.1016/j.tim.2018.01.010
* Huveneers S and Danen EH. Adhesion signaling - crosstalk between integrins, Src and Rho. J Cell Sci 122:1059-69 (2009) doi:10.1242/jcs.039446
* Angot A et al. Exploitation of eukaryotic ubiquitin signaling pathways by effectors translocated by bacterial type III and type IV secretion systems. PLoS Pathog 3:e3 (2007) doi:10.1371/journal.ppat.0030003
* Bliska JB. Yop effectors of Yersinia spp. and actin rearrangements. Trends Microbiol 8:205-8 (2000) doi:10.1016/S0966-842X(00)01738-8
* Gustavsson A et al. Temporal dissection of beta1-integrin signaling indicates a role for p130Cas-Crk in filopodia formation. J Biol Chem 279:22893-901 (2004) doi:10.1074/jbc.M309693200
* Bruce-Staskal PJ et al. Cas, Fak and Pyk2 function in diverse signaling cascades to promote Yersinia uptake. J Cell Sci 115:2689-700 (2002)
* McGee K et al. A role for N-WASP in invasin-promoted internalisation. FEBS Lett 509:59-65 (2001) doi:10.1016/S0014-5793(01)03139-8
* Pizarro-Cerda J and Cossart P. Subversion of phosphoinositide metabolism by intracellular bacterial pathogens. Nat Cell Biol 6:1026-33 (2004) doi:10.1038/ncb1104-1026
* Chung LK et al. The Yersinia Virulence Factor YopM Hijacks Host Kinases to Inhibit Type III Effector-Triggered Activation of the Pyrin Inflammasome. Cell Host Microbe 20:296-306 (2016) doi:10.1016/j.chom.2016.07.018
* Schotte P et al. Targeting Rac1 by the Yersinia effector protein YopE inhibits caspase-1-mediated maturation and release of interleukin-1beta. J Biol Chem 279:25134-42 (2004) doi:10.1074/jbc.M401245200
* Orth K et al. Inhibition of the mitogen-activated protein kinase kinase superfamily by a Yersinia effector. Science 285:1920-3 (1999) doi:10.1126/science.285.5435.1920
* Zhou H et al. Yersinia virulence factor YopJ acts as a deubiquitinase to inhibit NF-kappa B activation. J Exp Med 202:1327-32 (2005) doi:10.1084/jem.20051194
* Haase R et al. Yersinia outer protein P suppresses TGF-beta-activated kinase-1 activity to impair innate immune signaling in Yersinia enterocolitica-infected cells. J Immunol 175:8209-17 (2005) doi:10.4049/jimmunol.175.12.8209
* Thiefes A et al. The Yersinia enterocolitica effector YopP inhibits host cell signalling by inactivating the protein kinase TAK1 in the IL-1 signalling pathway. EMBO Rep 7:838-44 (2006) doi:10.1038/sj.embor.7400754
* Rosadini CV et al. A Single Bacterial Immune Evasion Strategy Dismantles Both MyD88 and TRIF Signaling Pathways Downstream of TLR4. Cell Host Microbe 18:682-93 (2015) doi:10.1016/j.chom.2015.11.006
* Rolan HG et al. Identifying Yersinia YopH-targeted signal transduction pathways that impair neutrophil responses during in vivo murine infection. Cell Host Microbe 14:306-17 (2013) doi:10.1016/j.chom.2013.08.013
* Alonso A et al. Lck dephosphorylation at Tyr-394 and inhibition of T cell antigen receptor signaling by Yersinia phosphatase YopH. J Biol Chem 279:4922-8 (2004) doi:10.1074/jbc.M308978200
